Category: Nectins and nectin-like molecules
Organism: Homo sapiens
Source: HGNC, mainclass

Members (10):
CADM1, CADM2, CADM3, CADM4, CRTAM, NECTIN1, NECTIN2, NECTIN3, NECTIN4, PVR